ECD: pathway-derived functional interactions
Reactome functional interaction network. Organism: Homo sapiens.

ECD is acted on by [expression control] FOS, FOSL2, HDAC2, HEY1, JUN, JUNB, JUND, MAFF, MAX, MYC, REST, SPI1, TAF1, TAL1, YY1, ZNF263.